An enzyme

## Reaction
* D-ribitol 5-phosphate + NAD(P)+ = D-ribulose 5-phosphate + NAD(P)H + H+

## Reactions in KEGG
* D-Ribitol 5-phosphate + NAD+ <=> D-Ribulose 5-phosphate + NADH + H+ (R01524)
* D-Ribitol 5-phosphate + NADP+ <=> D-Ribulose 5-phosphate + NADPH + H+ (R01525)

## Substrates
* D-ribitol 5-phosphate; NAD+; NADP+

## Products
* D-ribulose 5-phosphate; NADH; NADPH; H+

## Pathways
* Pentose and glucuronate interconversions (map00040)
* Metabolic pathways (map01100)

The enzyme described above: ribitol-5-phosphate 2-dehydrogenase
EC 1.1.1.137
Class: Oxidoreductases > Acting on the CH-OH group of donors > With NAD+ or NADP+ as acceptor
Systematic name: D-ribitol-5-phosphate:NAD(P)+ 2-oxidoreductase
Also called: ribitol 5-phosphate dehydrogenase

## Comment
* The enzyme, characterized from the bacterium Lactobacillus plantarum, can use both NAD+ and NADP+ as electron acceptor [cf. EC 1.1.1.405, ribitol-5-phosphate 2-dehydrogenase (NADP+)].

## Orthologs
* ribulose-5-phosphate 2-dehydrogenase (K21680)

## History
* EC 1.1.1.137 created 1972, modified 2017

## References
* GLASER L. Ribitol-5-phosphate dehydrogenase from Lactobacillus plantarum. Biochim Biophys Acta 67:525-30 (1963) PMID:13948358
